# GR-hnRNP U complex

Organism: Homo sapiens

## Subunits
Heterogeneous nuclear ribonucleoprotein U (HNRNPU, UniProt Q00839). Component of the CRD-mediated complex that promotes MYC mRNA stabilization. Binds to pre-mRNA. Has high affinity for scaffold-attached region (SAR) DNA. Binds to double- and single-stranded DNA and RNA. Plays a role in the circadian regulation of the core clock component ARNTL/BMAL1 transcription (By similarity).
Glucocorticoid receptor (NR3C1, UniProt P04150)